# 2-dehydro-3-deoxy-L-fuconate 4-dehydrogenase
KEGG ortholog K18335
EC: 1.1.1.434

Reactions catalysed:
* 2-Dehydro-3-deoxy-L-fuconate + NAD+ <=> 2,4-Diketo-3-deoxy-L-fuconate + NADH + H+ (R10690)

Pathways:
* Fructose and mannose metabolism (map00051)
* Metabolic pathways (map01100)
* Microbial metabolism in diverse environments (map01120)

Functional classification:
* Enzymes > 1. Oxidoreductases > 1.1  Acting on the CH-OH group of donors > 1.1.1  With NAD+ or NADP+ as acceptor > 1.1.1.434  2-dehydro-3-deoxy-L-fuconate 4-dehydrogenase

Cross-references:
* COG: COG1028

References:
* Yew WS et al. Evolution of enzymatic activities in the enolase superfamily: L-fuconate dehydratase from Xanthomonas campestris. Biochemistry 45:14582-97 (2006) doi:10.1021/bi061687o
* Watanabe S et al. Novel non-phosphorylative pathway of pentose metabolism from bacteria. Sci Rep 9:155 (2019) doi:10.1038/s41598-018-36774-6
